Research progress on the regulation of autophagy in cardiovascular diseases by chemokines
Research progress on the regulation of autophagy in cardiovascular diseases by chemokines. Jingfeng Ma, et al. Open Life Sci. 2025;20(1). PMC12176010, F1

Autophagy signaling pathway diagram

Automatic matches of the figure's words to Homo sapiens gene names (unchecked): TSC1, TSC2, TP53, RHEB, DEPTOR, MLST8, ULK2, ULK1
